MARCHF6 (membrane associated ring-CH-type finger 6)
Homo sapiens, UbiBrowser, known E3 ligase substrates

E3 family: RING

Substrates (3):
- DIO2 (iodothyronine deiodinase 2): A highly efficient TEB4 knockdown (>90% reduction in mRNA and protein levels) decreased D2 ubiquitination and increased D2 activity and protein levels by about fourfold; PMID 19651899
- MARCHF6 (membrane associated ring-CH-type finger 6): PMID 15673284
- SQLE (squalene epoxidase): PMID 32170014
